Pathway figure: Synthetic pathway for dipodal of s-triazine derivatives
Paper: Microwave Irradiation Assists the Synthesis of a Novel Series of bis-Arm s-Triazine Oxy-Schiff Base and Oxybenzylidene Barbiturate Derivatives. Kholood A. Dahlous, et al. Molecules. 2018 Nov;23(11):2976. PMC6278277, S1
